MNXR145447: lanosterol,[reduced NADPH---hemoprotein reductase]:oxygen oxidoreductase (14-methyl cleaving)

Reaction: formate (MNXM39) + 4,4-dimethyl-5alpha-cholesta-8,14,24-trien-3beta-ol (MNXM726167) + 3 [Oxidized NADPH---hemoprotein reductase] (MNXM729103) + 4 H2O (WATER) = 3 [Reduced NADPH---hemoprotein reductase] (MNXM728239) + 3 O2 (MNXM735438) + lanosterol (MNXM736942)
Not balanced or not checked.
EC numbers: 1.14.14.154 (sterol 14alpha-demethylase)

The same reaction in each source database:
- KEGG R05640 (lanosterol,[reduced NADPH---hemoprotein reductase]:oxygen oxidoreductase (14-methyl cleaving)): Lanosterol + 3 [Reduced NADPH---hemoprotein reductase] + 3 Oxygen <=> 4,4-Dimethyl-5alpha-cholesta-8,14,24-trien-3beta-ol + Formate + 3 [Oxidized NADPH---hemoprotein reductase] + 4 H2O
